Ortholog: cell fusion protein aff-1
KEGG ortholog K24618
Symbol: AFF-1

[Genes in model organisms]
  Caenorhabditis elegans (nematode): aff-1
